Pathway: biotin biosynthesis
Organism: Synechococcus sp. (strain RCC307)

Class: Cofactor biosynthesis

Sub-pathway: biotin from 7,8-diaminononanoate
Step 2 of 2: Biotin synthase, gene bioB (SynRCC307_0793), UniProt A5GS37, EC 2.8.1.6
  (4R,5S)-dethiobiotin + (sulfur carrier)-SH + 2 reduced [2Fe-2S]-[ferredoxin] + 2 S-adenosyl-L-methionine = (sulfur carrier)-H + biotin + 2 5'-deoxyadenosine + 2 L-methionine + 2 oxidized [2Fe-2S]-[ferredoxin] [RHEA:22060]
  Cofactors: [4Fe-4S] cluster, [2Fe-2S] cluster
  Function: Catalyzes the conversion of dethiobiotin (DTB) to biotin by the insertion of a sulfur atom into dethiobiotin via a radical-based mechanism.
  Evidence for the pathway: by sequence model
